One subsystem of OptFlux repository model iMA871, a genome-scale metabolic model of an organism that the file does not name: 1 reaction.

- H2O_H2O + ATP_C10H16N5O13P3 → Orthophosphate_H3O4P + ADP_C10H15N5O10P2 in the cytoplasm. Artificial reaction, no gene assigned.

Subsystem: Maintenance requirements (non-growth associated)